Reaction: 2-[(2R,5Z)-2-Carboxy-4-methylthiazol-5(2H)-ylidene]ethyl phosphate (MNXM1091690) = 4-Methyl-5-[2-(phosphonooxy)ethyl]-1,3-thiazole-2-carboxylate (MNXM1092737)
Not balanced or not checked.
Compounds:
- 2-[(2R,5Z)-2-Carboxy-4-methylthiazol-5(2H)-ylidene]ethyl phosphate (MNXM1091690; biggM:2c4mthzep)
- 4-Methyl-5-[2-(phosphonooxy)ethyl]-1,3-thiazole-2-carboxylate (MNXM1092737; biggM:cthzp)

The same reaction in each source database:
- BiGG: 4-Methyl-5-[2-(phosphonooxy)ethyl]-1,3-thiazole-2-carboxylate = 2-[(2R,5Z)-2-Carboxy-4-methylthiazol-5(2H)-ylidene]ethyl phosphate

Names: Thiazole tautomerase (TenI)

Source identifiers: BiGG THZT, BiGG THZT_h
MetaNetX MNXR162997
